# probable magnesium chelatase (PA2942)

Organism: Pseudomonas aeruginosa PAO1
Location: Cytoplasmic
Specific function: ATP binding, ATPase activity